Reaction: Octanoyl-CoA + Electron-transferring flavoprotein <-> CO2 + Reduced electron-transferring flavoprotein + trans-Hept-2-enoyl-CoA (SABIO-RK)